Pathway: adenosylcobalamin biosynthesis
Organism: Bordetella avium (strain 197N)

Class: Cofactor biosynthesis

Sub-pathway: precorrin-2 from uroporphyrinogen III
Step 1 of 1: Siroheme synthase, gene cysG (BAV0848), UniProt Q2KWB0, EC 2.1.1.107, 1.3.1.76, 4.99.1.4
  uroporphyrinogen III + 2 S-adenosyl-L-methionine = precorrin-2 + 2 S-adenosyl-L-homocysteine + H(+) [RHEA:32459]
  precorrin-2 + NAD(+) = sirohydrochlorin + NADH + 2 H(+) [RHEA:15613]
  siroheme + 2 H(+) = sirohydrochlorin + Fe(2+) [RHEA:24360]
  Evidence for the pathway: by sequence model

Sub-pathway: sirohydrochlorin from precorrin-2
Step 1 of 1: Siroheme synthase, gene cysG (BAV0848), UniProt Q2KWB0, EC 2.1.1.107, 1.3.1.76, 4.99.1.4
  uroporphyrinogen III + 2 S-adenosyl-L-methionine = precorrin-2 + 2 S-adenosyl-L-homocysteine + H(+) [RHEA:32459]
  precorrin-2 + NAD(+) = sirohydrochlorin + NADH + 2 H(+) [RHEA:15613]
  siroheme + 2 H(+) = sirohydrochlorin + Fe(2+) [RHEA:24360]
  Function: Multifunctional enzyme that catalyzes the SAM-dependent methylations of uroporphyrinogen III at position C-2 and C-7 to form precorrin-2 via precorrin-1. Then it catalyzes the NAD-dependent ring dehydrogenation of precorrin-2 to yield sirohydrochlorin. Finally, it catalyzes the ferrochelation of sirohydrochlorin to yield siroheme.
  Evidence for the pathway: by sequence model
